Stx5a (MGI:MGI:1928483)
Organism: Mus musculus
Type: Gene Ontology causal activity model

Annotated activities:
- Stx5a acts causally upstream of or within vesicle-mediated transport [author statement supported by traceable reference: PMID 9094723]
Other statements:
- Stx5a (located in Golgi membrane) [author statement supported by traceable reference: PMID 9094723]